# LY6H
Organism: Homo sapiens
Protein name: Lymphocyte antigen 6H

Receptors in cell-cell communication lists:
CD36 (Platelet glycoprotein 4): listed by ConnectomeDB2025, ICELLNET v2; PMID 36178190